A glycan

Properties:
* Mass: 586.5
* Composition: (Gal)1 (GalNAc)1 (GlcNAc)1

Name of this glycan: (Gal)1 (GalNAc)1 (GlcNAc)1
KEGG glycan G09996

Cross-references:
* CCSD
* GlyTouCan: G58759ZL
* JCGGDB: JCGG-STR015093
